# BIFBRE_03542 regulon

Organism: Bifidobacterium breve DSM 20213
Source: RegPrecise 3
Regulator type: Transcription factor
Size: 3 genes in 1 operons
Method: comparative genomics reconstruction; positions are relative to the first gene's start codon

Regulated operons:
Operon BIFBRE_00875-BIFBRE_00874-BIFBRE_00873
  Sites: TGCTGAGAACGCTCCCAATA at -275 (score 6.8); CACTGGGAGCGCTCCGAAGA at -137 (score 6.8)
  BIFBRE_00875: ABC-type sugar transporter, permease component
  BIFBRE_00874: ABC-type sugar transporter, permease component
  BIFBRE_00873: ABC-type sugar transporter, substrate-binding component

Biological process: Carbohydrate metabolism
Regulator family: LacI
Regulator locus tag: BIFBRE_00877
Regulog: BIFBRE_03542 - Bifidobacteriaceae
